MNXR152381: UDPglucose:glycoprotein-D-mannose glucosephosphotransferase

Reaction: UMP + 6-(alpha-D-glucose-1-phospho)-alpha-D-mannosyl derivative = UDP-alpha-D-glucose + D-Mannosylglycoprotein
Not balanced or not checked.
Compounds:
- UMP (MNXM1104823; chebi:57865), C9H11N2O9P, charge -2, SMILES O=C1C=CN([C@@H]2O[C@H](COP(=O)([O-])[O-])[C@@H](O)[C@H]2O)C(=O)N1
- 6-(alpha-D-glucose-1-phospho)-alpha-D-mannosyl derivative (MNXM736162; chebi:138011), C12H21O14P*, charge -1, SMILES [*]O[C@H]1O[C@H](COP(=O)([O-])O[C@H]2O[C@H](CO)[C@@H](O)[C@H](O)[C@H]2O)[C@@H](O)[C@H](O)[C@@H]1O
- UDP-alpha-D-glucose (MNXM1364019; chebi:58885), C15H22N2O17P2, charge -2, SMILES O=C1C=CN([C@@H]2O[C@H](COP(=O)([O-])OP(=O)([O-])O[C@H]3O[C@H](CO)[C@@H](O)[C@H](O)[C@H]3O)[C@@H](O)[C@H]2O)C(=O)N1
- D-Mannosylglycoprotein (MNXM92358; keggC:C03268), C6H11O6*, charge 0, SMILES [*]O[C@H]1O[C@H](CO)[C@@H](O)[C@H](O)[C@@H]1O
EC numbers: 2.7.8.19 (UDP-glucose--glycoprotein glucose phosphotransferase)

The same reaction in each source database:
- KEGG R04179 (UDPglucose:glycoprotein-D-mannose glucosephosphotransferase): UDP-glucose + D-Mannosylglycoprotein <=> UMP + 6-(D-Glucose-1-phospho)-D-mannosylglycoprotein
